daunorubicin,NADPH:oxygen oxidoreductase (hydroxylating)
KEGG reaction R06690

## Equation
Daunorubicin + NADPH + H+ + Oxygen <=> Doxorubicin + NADP+ + H2O

## Compounds
- H2O (C00001, H2O)
- NADPH (C00005, C21H30N7O17P3)
- NADP+ (C00006, C21H29N7O17P3)
- Oxygen (C00007, O2)
- H+ (C00080, H)
- Doxorubicin (C01661, C27H29NO11)
- Daunorubicin (C01907, C27H29NO10)

## Substrate-product pairs
- NADPH / NADP+ (RC00001)
- Doxorubicin / Daunorubicin (RC00157)

## Pathways
- Biosynthesis of type II polyketide products (map01057)
- Biosynthesis of secondary metabolites (map01110)

## Enzymes
- 13-deoxydaunorubicin hydroxylase (EC 1.14.13.181)

## Orthologs
- 13-deoxydaunorubicin hydroxylase (doxA, CYP129A, K15955)

## Cross-references
- RHEA: 15720
